LGALSL: innate immunity interactions
Curated in InnateDB. Organism: Homo sapiens.

- IL7R interacts with LGALSL (physical association). anti bait coimmunoprecipitation, CD4-positive helper T cell, PMID 20167604